LINC01348 (Homo sapiens): relations recorded in Comparative Toxicogenomics Database

LINC01348 is affected by aristolochic acid A [PMID 33212167]; birabresib [PMID 35486664]; sodium arsenite [PMID 29301061].